Relations of Homo sapiens MIR363 in Comparative Toxicogenomics Database, through Pathway Commons
This database curates links between chemicals and genes. Its gene-to-gene pairs are inferred by rule, often only because both genes are linked to the same chemical, so the cited papers may not show a direct effect.

MIR363 changes the state of CASP3 [PMID 33857584].
MIR363 controls expression of PIK3CA [PMID 33857584].
MIR363 is affected by Arsenic Trioxide [PMID 22072212]; Resveratrol [PMID 20637737, 22016468]; Silver [PMID 26551752]; beryllium sulfate [PMID 33197057]; cadmium atom [PMID 33857584]; clopidogrel [PMID 33208005]; decabromodiphenyl ether [PMID 34166751]; myclobutanil [PMID 23159985]; progesterone [PMID 22950660]; propiconazole [PMID 20175128, 23159985]; triadimefon [PMID 20175128, 23159985].